Cyclic di-GMP phosphodiesterase YhjH (yhjH, b3525, UniProt P37646)

Organism: Escherichia coli K-12 MG1655
EC: 3.1.4.52
General function: Signal transduction mechanisms
Specific function: A bis-(3'-5') cyclic diguanylic acid (c-di-GMP) phosphodiesterase involved in regulating the levels of c-di-GMP that control cell motility (the flagella) and adhesion (adhesive curli fimbriae). The YhjH effect on flagella is controlled via the c-di-GMP-binding flagellar brake protein YcgR, however curli expression is not regulated via YcgR. Forms a network with different diguanylate cyclases (DosC, YeaJ, YedQ, YegE have been identified) to regulate c-di-GMP levels. Flagellar activity is high at low c-di-GMP levels whereas curli fimbria are induced at high c-di-GMP levels. Cyclic-di-GMP is a second messenger which controls cell surface-associated traits in bacteria

Metabolites
Cyclic di-3',5'-guanylate; Water

References
PMID 9278503, PMID 20303158, PMID 16738553, PMID 11031114, PMID 20346719, PMID 18765794, PMID 8041620, PMID 19332833, PMID 19240136